Pathway figure: Multifaceted roles of RSS in adaptive immune regulation: (A) H2S acts as a positive regulator in T-cell activation
Paper: Reactive sulfur species as emerging immunomodulators: mechanistic insights and therapeutic prospects. Youbang Chen, et al. Front Immunol. 2026 Jan 28;17(NA). PMC12890625, F6
Automatic matches of the figure's words to Homo sapiens gene names (unchecked): CD47, CBS, CD69, IL2, GCLC, CD36, PRDX4, AAK1, TET2, TET1, FOXP3, CD4, CARS2, TP53

Caption: Multifaceted roles of RSS in adaptive immune regulation: (A) H2S acts as a positive regulator in T-cell activation. TCR stimulation upregulates CBS and CSE. The produced H2S, through the MEK/ERK pathway, promotes immune synapse formation, leading to increased activation marker expression (CD69, CD25, IL-2), T-cell proliferation, and overall T-cell activity. (B) H2S exerts a dual, concentration-dependent role in Treg cell function. At physiological levels, H2S maintains Treg proliferation and function, ensuring a balanced immune response. This is mediated by persulfidation of LKB1 (activating AMPK) and NFYB (activating Tet1/Tet2), to promote Foxp3 locus demethylation. Conversely, high H2S levels, characteristic of the tumor microenvironment, drive immunosuppression by enhancing Treg function (via ENO1-SSH) while directly inhibiting CD8+ T-cell activity. (C) Tumor-derived H2S suppresses CD8+ T cell migration and anti-tumor immunity via the ELK4-SSH/AAK-1 pathway. Conversely, exogenous H2S donors protect CD8+ T cells by preserving Golgi integrity through Prdx4 shuttling. Additionally, cystine availability governs CD8+ T cell ferroptosis resistance: cystine deprivation triggers the glutamate-CD36-lipid peroxidation cascade, while Gclc overexpression enhances GSH synthesis and consumes excess glutamate to suppress CD36-mediated ferroptosis, thereby maintaining CD8+ T cell effector function. (D) CARS2 deficiency leads to TP53 downregulation, which promotes cell cycle progression and enhances CD4+ T-cell excessive proliferation, contributing to the pathogenesis of severe colitis. GSSSG inhibits this pathological cascade, possibly by suppressing the excessive proliferation, though the precise mechanism remains to be determined
